MNXR172097: phosphatidylinositol-3,5-bisphosphate 3-phosphatase

Reaction: 2 H(+) (MNXM1) + 1-Phosphatidyl-1D-myo-inositol 3-phosphate (MNXM726041) + phosphate (MNXM9) = 1-Phosphatidyl-1D-myo-inositol 3,5-bisphosphate (MNXM731562) + H2O (WATER)
Mass and charge balanced.
Compounds:
- H(+) (MNXM1; mnx:PROTON), H, charge 1, SMILES [H+]
- 1-Phosphatidyl-1D-myo-inositol 3-phosphate (MNXM726041; sabiorkM:7392), C11H18O16P2*2, charge 0, SMILES [*]C(=O)OCC(COP(=O)(O)OC1C(O)C(O)C(O)C(OP(=O)(O)O)C1O)OC([*])=O
- phosphate (MNXM9; chebi:43474), HO4P, charge -2, SMILES [H]OP(=O)([O-])[O-]
- 1-Phosphatidyl-1D-myo-inositol 3,5-bisphosphate (MNXM731562; sabiorkM:13618), C11H19O19P3*2, charge 0, SMILES [*]C(=O)OCC(COP(=O)(O)OC1C(O)C(OP(=O)(O)O)C(O)C(OP(=O)(O)O)C1O)OC([*])=O
- H2O (WATER; mnx:WATER), H2O, charge 0, SMILES [H]O[H]
EC numbers: 3.1.3.95 (phosphatidylinositol-3,5-bisphosphate 3-phosphatase)

The same reaction in each source database:
- SABIO-RK 14198: H2O + 1-Phosphatidyl-1D-myo-inositol 3,5-bisphosphate = Phosphate + 1-Phosphatidyl-1D-myo-inositol 5-phosphate
